Organism: Chlamydia felis (strain Fe/C-56) (Chlamydophila felis)

Sub-pathway: 5-aminolevulinate from L-glutamyl-tRNA(Glu)
Step 1 of 2: Glutamyl-tRNA reductase, gene hemA (CF0977), UniProt Q252N9, EC 1.2.1.70
  (S)-4-amino-5-oxopentanoate + tRNA(Glu) + NADP(+) = L-glutamyl-tRNA(Glu) + NADPH + H(+) [RHEA:12344]
  Function: Catalyzes the NADPH-dependent reduction of glutamyl-tRNA(Glu) to glutamate 1-semialdehyde (GSA).
  Evidence for the pathway: by sequence model
Step 2 of 2: Glutamate-1-semialdehyde 2,1-aminomutase, gene hemL (CF0374), UniProt Q254Z2, EC 5.4.3.8
  (S)-4-amino-5-oxopentanoate = 5-aminolevulinate [RHEA:14265]
  Cofactors: pyridoxal 5'-phosphate
  Location: Cytoplasm
  Evidence for the pathway: by sequence model

Pathway: protoporphyrin-IX biosynthesis (porphyrin-containing compound metabolism) in Chlamydia felis (strain Fe/C-56) (Chlamydophila felis).
